THOC5 (THO complex 5)
Signalling relations curated in SPIKE. Organism: Homo sapiens.

- Upstream: ATM regulates (effect not stated) THOC5 by phosphorylation [Matsuoka 2007, PMID 17525332]
- Interacts with: THOC7 [PMID 19059247]; THOC1 (IP) [PMID 19059247]